Hdac11 (histone deacetylase 11)
Mus musculus, TRRUST v2

Content: regulatory links found by sentence-based text mining and checked by hand

Repressed targets (1):
- Il10 (interleukin 10): PMID 19011628
